MNXR178436: RXN0-5181.d

Reaction: alpha-maltohexaose (MNXM1093344) = 1-4-alpha-D-Glucan (MNXM733516) + H2O (WATER)
Not balanced or not checked.
Compounds:
- alpha-maltohexaose (MNXM1093344; chebi:61953), C36H62O31, charge 0, SMILES OC[C@H]1O[C@H](O[C@H]2[C@H](O)[C@@H](O)[C@@H](O[C@H]3[C@H](O)[C@@H](O)[C@@H](O[C@H]4[C@H](O)[C@@H](O)[C@@H](O[C@H]5[C@H](O)[C@@H](O)[C@@H](O[C@H]6[C@H](O)[C@@H](O)[C@@H](O)O[C@@H]6CO)O[C@@H]5CO)O[C@@H]4CO)O[C@@H]3CO)O[C@@H]2CO)[C@H](O)[C@@H](O)[C@@H]1O
- 1-4-alpha-D-Glucan (MNXM733516; seedM:cpd21754), C24H40O21*2, charge 0, SMILES [*]O[C@H]1O[C@H](CO)[C@@H](O[C@H]2O[C@H](CO)[C@@H](O[C@H]3O[C@H](CO)[C@@H](O[C@H]4O[C@H](CO)[C@@H](O[*])[C@H](O)[C@H]4O)[C@H](O)[C@H]3O)[C@H](O)[C@H]2O)[C@H](O)[C@H]1O
- H2O (WATER; mnx:WATER), H2O, charge 0, SMILES [H]O[H]
EC numbers: 3.2.1.1 (alpha-amylase)

The same reaction in each source database:
- ModelSEED rxn28669 (RXN0-5181.d): H2O + 1-4-alpha-D-Glucan = Maltohexaose
